Data on one enzyme class from the literature (BRENDA) (part 1 of 26)
Reaction: an acylcholine + H2O = choline + a carboxylate

Enzyme: EC 3.1.1.8: cholinesterase.
Class: Hydrolases > Acting on ester bonds > Carboxylic-ester hydrolases
Synonyms: More, pseudocholinesterase, butyrylcholine esterase, non-specific cholinesterase, choline esterase II (unspecific), benzoylcholinesterase, esterase, choline, choline esterase, butyrylcholinesterase, esterase, butyrylcholine, propionylcholinesterase, BtChoEase, acylcholine acyl-hydrolase, ChE, BChE, butyrylcholine-hydrolyzing enzyme, CholE, monomeric butyrylcholinesterase I, mBuChE I, monomeric butyrylcholinesterase II, mBuChE II, BuChE, serum cholinesterase, cholinesterase, Acylcholine acylhydrolase, EQ-BCHE, ChE-II, butyrocholinesterase, pseudo choline esterase, EqBuChE, calcium-activated butyrylcholinesterase, acyl choline acylhydrolase, pseudo cholinesterase, non specific cholinesterase, butyrylcholinesterase K, hBChE, butyryl-ChE, PChE, butyrylChE, atypical cholinesterase, plasmatic cholinesterase, DjChE, planarian cholinesterase, Djche1, Djche2, plasma cholinesterase, PoBChE, HuBChE, eqBChE, rBChE, PTChI-ChE, BTChI-ChE, dBChE, BTCh, BoBChE, plasma esterase
KEGG pathways: Biosynthesis of secondary metabolites; Glycerophospholipid metabolism; Tropane, piperidine and pyridine alkaloid biosynthesis
BRENDA pathways: non-pathway related
Protein:
- Homo sapiens, Helix pomatia, Equus caballus, Rattus norvegicus, Anas platyrhynchos, Anser sp., Pavo sp., pheasant, Oryctolagus cuniculus, Canis lupus familiaris, Mus musculus, Pleuronectes platessa, Pseudomonas aeruginosa, Sus scrofa, Trichinella spiralis, Gallus gallus, Alectoris rufa, Columba livia, Ovis aries, Branchiostoma floridae, Platyrrhini, Equus sp., Berryteuthis magister, Oncorhynchus gorbuscha, Oncorhynchus keta, Oncorhynchus kisutch, Oncorhynchus nerka, Salmo salar, Oreochromis niloticus, Aporrectodea caliginosa, Aporrectodea nocturna, Aporrectodea rosea, Lumbricus castaneus, Lumbricus terrestris, Eisenia andrei, Pecten jacobaeus, Biomphalaria glabrata, Lumbriculus variegatus, Acyrthosiphon pisum, Berryteuthis anonychus, Coccinella septempunctata, Delia antiqua, Delia floralis, Drosophila melanogaster, Eogonatus tinro, Gonatopsis borealis, Gonatus kamtschaticus, Helicoverpa armigera, Locusta migratoria migratorioides, Musca domestica, Neogale vison, Nippostrongylus brasiliensis, no activity in Acheta domesticus, no activity in Branchiostoma floridae, no activity in Solanum melongena, no activity in Tetranychus urticae, no activity in Triatoma infestans, no activity in Zea mays, Schizaphis graminum, Todarodes pacificus, Triatoma infestans, Palaemon serratus, Chironomus riparius, Dugesia japonica, Oryza sativa, Diopatra neapolitana, Sparus aurata [Reiner 1995, Voigtmann 1971, Main 1972, Wheeler 1972, Lee 1973, Main 1974, Alsen 1975, Lockridge 1978, Vigny 1978, Saeed 1980, Rush 1980, Brown 1981, Kovacs 1982, Järv 1982, Ralston 1983, Prody 1987, Masson 1988, DeVos 1992, Mutero 1992, Treskatis 1992, Khattab 1993, Rao 1993, Cokugras 1993, Graham 1995, Primo-Parmo 1997]
- further papers [McClellan 1998, Bhanumathy 1998, Golicnik 2002, Weingand-Ziade 2001, Boeck 2002, Bar-On 2002, Kovarik 2004, Masson 2001, Masson 2002, Platteborze 2000, Darvesh 2001, Koetzner 2002, Nachon 2002, Masson 2003, Saxena 2003, Masson 2004a, Primozic 2003, Zhan 2003, Sun 2001, Rozengart 2002, Zhukovskii 2003, Altamirano 2000, Cengiz 2002, Giacobini 2003, Garcia-Ayllon 2001]
- further papers [Yildiz 2004, Ashani 2004, Dave 2000, Kucukkilinc 2005, Petroianu 2006, Kamal 2006, Darvesh 2004, Zhan 2005, Martinez-Moreno 2006, Schopfer 2005, Rozengart 2004, Masson 2004b, Hrabovska 2006, Tormos 2005, Chiou 2005, Kovalev 2004, Luo 2005, Rodriguez-Fuentes 2004, Mehrani 2004, Suarez 2005, Gao 2006, Darvesh 2006, Schallreuter 2007, Walsh 2007, Masson 2007]
- further papers [Montenegro 2008, Piazzi 2007, Boopathy 2007, Rault 2007, Caselli 2006a, Caselli 2006b, Bajgar 2007, Chiou 2007, Rozengart 2007, Ko 2007, Groner 2007, Kamal 2007, Stefano 2008, Kristoff 2006, Bartling 2007, Zdrazilova 2006, Chiou 2008, Bosak 2008, Yuecel 2008, Bromberg 2008, Decker 2008, Pan 2008, Sperling 2008, Masson 2008, Massoulie 2008]
- further papers [Calic 2008, Geyer 2008, Jun 2008, Li 2008, Gao 2008, Rizzo 2009, Loizzo 2008, Belluti 2008, Jia 2008, Liang 2009, Ahmad 2008, Ahmed 2008, Al-Aboudi 2008, Rozengart 2008, Darvesh 2008, Rivera-Becerril 2008, Podoly 2008, Saxena 2008, Orhan 2008a, Gholivand 2008, Orhan 2008b, Orhan 2008c, Debord 2009, Kristoff 2010, Jung 2009]

References:
[Reiner 1995] Reiner, E.; Simeon-Rudolf, V.; Skrinjaric-Spoljar, M. Catalytic properties and distribution profiles of paraoxonase and cholinesterase phenotypes in human sera (1995), Toxicol. Lett., 82/83, 447-452.
[Voigtmann 1971] Voigtmann, R.; Uhlenbruck, G. Reinigung einer "Pseudo"-Cholinesterase aus der Hämolymphe von Helix pomatia (1971), Z. Naturforsch. B, 26, 1374-1375.
[Main 1972] Main, A.R.; Tarkan, E.; Aull, J.L.; Soucie, W.G. Purification of horse serum cholinesterase by preparative polyacrylamide gel electrophoresis (1972), J. Biol. Chem., 247, 566-571.
[Wheeler 1972] Wheeler, G.E.; Coleman, R.; Finean, J.B. Cholinesterase activities in subcellular fractions of rat liver. Association of acetylcholinesterase with the surface membrane and other properties of the enzyme (1972), Biochim. Biophys. Acta, 255, 917-930.
[Lee 1973] Lee, J.C.; Harpst, J.A. Physical properties and subunit structure of butyrylcholinesterase from horse serum (1973), Biochemistry, 12, 1622-1630.
[Main 1974] Main, A.R.; Soucie, W.G.; Buxton, I.L.; Arinc, E. The purification of cholinesterase from horse serum (1974), Biochem. J., 143, 733-744.
[Alsen 1975] Alsen, C.; Bertram, U.; Gersteuer, T.; Ohnesorge, F.K. Studies on acetylcholinesterase and cholinesterase covalently bound to polymaleinic anhydride (1975), Biochim. Biophys. Acta, 377, 297-302.
[Lockridge 1978] Lockridge, O.; La Du, B.N. Comparison of atypical and usual human serum cholinesterase (1978), J. Biol. Chem., 253, 361-366.
[Vigny 1978] Vigny, M.; Gisiger, V.; Massoulie, J. Nonspecific cholinesterase and acetylcholinesterase in rat tissues: molecular forms, structural and catalytic properties, and significance of the two enzymes (1978), Proc. Natl. Acad. Sci. USA, 75, 2588-2592.
[Saeed 1980] Saeed, A.; De Boeck, St.; Debruyne, I.; Wouters, J.; Stockx, J. Hen's egg yolk cholinesterase (1980), Biochim. Biophys. Acta, 614, 389-399.
[Rush 1980] Rush, R.S.; Main, A.R.; Miller, S.K.; Kilpatrick, B.F. Resolution and purification of two monomeric butyrylcholinesterases from rabbit liver (1980), J. Biol. Chem., 255, 7155-7160.
[Brown 1981] Brown, S.S.; Kalow, W.; Pilz, W.; Whittaker, M.; Woronick, C.L. The plasma cholinesterase: a new perspective (1981), Adv. Clin. Chem., 22, 1-123.
[Kovacs 1982] Kovacs, K.; Szajani, B.; Boross, L. Preparation and properties of a novel immobilized cholinesterase (1982), J. Appl. Biochem., 4, 11-18.
[Järv 1982] Järv, J.; Speek, M. Reversible inhibition of butyrylcholinesterase with aromatic hydrocarbons (1982), Biochim. Biophys. Acta, 706, 174-178.
[Ralston 1983] Ralston, J.S.; Main, A.R.; Kilpatrick, B.F.; Chasson, A.L. Use of procainamide gels in the purification of human and horse serum cholinesterases (1983), Biochem. J., 211, 243-250.
[Prody 1987] Prody, C.A.; Zevin-Sonkin, D.; Gnatt, A.; Goldberg, O.; Soreq, H. Isolation and characterization of full-length cDNA clones coding for cholinesterase from fetal human tissues (1987), Proc. Natl. Acad. Sci. USA, 84, 3555-3559.
[Masson 1988] Masson, P.; Laurentie, M. Stability of butyrylcholinesterase: thermal inactivation in water and deuterium oxide (1988), Biochim. Biophys. Acta, 957, 111-121.
[DeVos 1992] DeVos, T.; Dick, T.A. Characterization of cholinesterases from the parasitic nematode Trichinella spiralis (1992), Comp. Biochem. Physiol. C, 103, 129-134.
[Mutero 1992] Mutero, A.; Pralavorio, M.; Simeon, V.; Fournier, D. Catalytic properties of cholinesterase: importance of tyrosine 109 in Drosophila protein (1992), NeuroReport, 3, 39-42.
[Treskatis 1992] Treskatis, S.; Ebert, C.; Layer, P.G. Butyrylcholinesterase from chicken brain is smaller than that from serum: its purification, glycosylation, and membrane association (1992), J. Neurochem., 58, 2236-2247.
[Khattab 1993] Khattab, A.D.; Walker, C.H.; Mackness M.I.; Saphir, P.W. Purification and immunological characterization of pigeon serum butyrylcholinesterase (1993), Biochem. Pharmacol., 45, 991-998.
[Rao 1993] Rao, R.V.; Balasubramanian, A.S. The peptidase activity of human serum butyrylcholinesterase: Studies using monoclonal antibodies and characterization of the peptidase (1993), J. Protein Chem., 12, 103-110.
[Cokugras 1993] Cokugras, A.N.; Tezcan, F. Sheep brain pseudocholinesterase: inhibition kinetics of the partially purified enzyme by some substrate analogues (1993), Chem. Biol. Interact., 87, 259-264.
[Graham 1995] Graham, S.G.; Crossley, A.W.A. The characteristics of the inhibition of serum cholinesterase by metoclopramide (1995), Eur. J. Clin. Pharmacol., 48, 225-228.
[Primo-Parmo 1997] Primo-Parmo, S.L.; Lightstone, H.; La Du, B.N. Characterization of an unstable variant (BChE115D) of human butyrylcholinesterase (1997), Pharmacogenetics, 7, 27-34.
[McClellan 1998] McClellan, J.S.; Coblentz, W.B.; Sapp, M.; Rulewicz, G.; Gains, D.I.; Hawkins, A.; Ozment, C.; Bearden, A.; Merritt, S.; Cunningham, J.; Palmer, E.; Contractor, A.; Pezzementi, L. cDNA cloning, in vitro expression, and biochemical characterization of cholinesterase 1 and cholinesterase 2 from amphioxus. Comparison with cholinesterase 1 and cholinesterase 2 produced in vivo (1998), Eur. J. Biochem., 258, 419-429.
[Bhanumathy 1998] Bhanumathy, C.D.; Rao, R.V.; Balasubramanian, A.S. Serum butyrylcholinesterase of non-human primate shows amine sensitive aryl acyl amidase and metallopeptidase activities and characteristics similar to those of the human serum enzyme (1998), Indian J. Biochem. Biophys., 35, 148-156.
[Golicnik 2002] Golicnik, M.; Sinko, G.; Simeon-Rudolf, V.; Grubic, Z.; Stojan, J. Kinetic Model of ethopropazine Interaction with horse serum butyrylcholinesterase and its docking into the active site (2002), Arch. Biochem. Biophys., 398, 23-31.
[Weingand-Ziade 2001] Weingand-Ziade, A.; Ribes, F.; Renault, F.; Masson, P. Pressure- and heat-induced inactivation of butyrylcholinesterase: evidence for multiple intermediates and the remnant inactivation process (2001), Biochem. J., 356, 487-493.
[Boeck 2002] Boeck, A.T.; Schopfer, L.M.; Lockridge, O. DNA sequence of butyrylcholinesterase from the rat: expression of the protein and characterization of the properties of rat butyrylcholinesterase (2002), Biochem. Pharmacol., 63, 2101-2110.
[Bar-On 2002] Bar-On, P.; Millard, C.B.; Harel, M.; Dvir, H.; Enz, A.; Sussman, J.L.; Silman, I. Kinetic and structural studies on the interaction of cholinesterases with the anti-Alzheimer drug Rivastigmine (2002), Biochemistry, 41, 3555-3564.
[Kovarik 2004] Kovarik, Z.; Radic, Z.; Berman, H.A.; Simeon-Rudolf, V.; Reiner, E.; Taylor, P. Mutant cholinesterases possessing enhanced capacity for reactivation of their phosphonylated conjugates (2004), Biochemistry, 43, 3222-3229.
[Masson 2001] Masson, P.; Xie, W.; Froment, M.T.; Lockridge, O. Effects of mutations of active site residues and amino acids interacting with the W loop on substrate activation of butyrylcholinesterase (2001), Biochim. Biophys. Acta, 1544, 166-176.
[Masson 2002] Masson, P.; Froment, M.T.; Fort, S.; Ribes, F.; Bec, N.; Balny, C.; Schopfer, L.M. Butyrylcholinesterase-catalyzed hydrolysis of N-methylindoxyl acetate: analysis of volume changes upon reaction and hysteretic behavior (2002), Biochim. Biophys. Acta, 1597, 229-243.
[Platteborze 2000] Platteborze, P.L.; Broomfield, C.A. Expression of biologically active human butyrylcholinesterase in the cabbage looper (Trichoplusia ni) (2000), Biotechnol. Appl. Biochem., 31, 225-229.
[Darvesh 2001] Darvesh, S.; Kumar, R.; Roberts, S.; Walsh, R.; Martin, E. Butyrylcholinesterase-mediated enhancement of the enzymatic activity of trypsin (2001), Cell. Mol. Neurobiol., 21, 285-296.
[Koetzner 2002] Koetzner, L.; Woods, J.H. Characterization of equine butyrylcholinesterase disposition in the mouse (2002), Drug Metab. Dispos., 30, 724-730.
[Nachon 2002] Nachon, F.; Nicolet, Y.; Viguie, N.; Masson, P.; Fontecilla-Camps, J.C.; Lockridge, O. Engineering of a monomeric and low-glycosylated form of human butyrylcholinesterase: expression, purification, characterization and crystallization (2002), Eur. J. Biochem., 269, 630-637.
[Masson 2003] Masson, P.; Nachon, F.; Bartels, C.F.; Froment, M.T.; Ribes, F.; Matthews, C.; Lockridge, O. High activity of human butyrylcholinesterase at low pH in the presence of excess butyrylthiocholine (2003), Eur. J. Biochem., 270, 315-324.
[Saxena 2003] Saxena, A.; Fedorko, J.M.; Vinayaka, C.R.; Medhekar, R.; Radic, Z.; Taylor, P.; Lockridge, O.; Doctor, B.P. Aromatic amino-acid residues at the active and peripheral anionic sites control the binding of E2020 (Aricept) to cholinesterases (2003), Eur. J. Biochem., 270, 4447-4458.
[Masson 2004a] Masson, P.; Goldstein, B.N.; Debouzy, J.C.; Froment, M.T.; Lockridge, O.; Schopfer, L.M. Damped oscillatory hysteretic behaviour of butyrylcholinesterase with benzoylcholine as substrate (2004), Eur. J. Biochem., 271, 220-234.
[Primozic 2003] Primozic, I.; Hrenar, T.; Tomic, S.; Meic, Z. Stereoselective hydrolysis of quaternary quinuclidinium benzoates catalyzed by butyrylcholinesterase (2003), Eur. J. Org. Chem., 2003, 295-301.
[Zhan 2003] Zhan, C.G.; Zheng, F.; Landry, D.W. Fundamental reaction mechanism for cocaine hydrolysis in human butyrylcholinesterase (2003), J. Am. Chem. Soc., 125, 2462-2474.
[Sun 2001] Sun, H.; El Yazal, J.; Lockridge, O.; Schopfer, L.M.; Brimijoin, S.; Pang, Y.P. Predicted Michaelis-Menten complexes of cocaine-butyrylcholinesterase. Engineering effective butyrylcholinesterase mutants for cocaine detoxication (2001), J. Biol. Chem., 276, 9330-9336.
[Rozengart 2002] Rozengart, E.V.; Basova, N.E.; Suvorov, A.A.; Khovanskikh, A.E. Indophenol chromogenic substrates of cholinesterases of different origin (2002), J. Evol. Biochem. Physiol., 38, 16-23.
[Zhukovskii 2003] Zhukovskii, Y.G. On establishment of individuality of the cholinesterase enzyme in the studied preparation (2003), J. Evol. Biochem. Physiol., 39, 281-290.
[Altamirano 2000] Altamirano, C.V.; Bartels, C.F.; Lockridge, O. The butyrylcholinesterase K-variant shows similar cellular protein turnover and quaternary interaction to the wild-type enzyme (2000), J. Neurochem., 74, 869-877.
[Cengiz 2002] Cengiz, D.; Cokugras, A.N.; Tezcan, E.F. A new perspective on thermal inactivation kinetics of human serum butyrylcholinesterase (2002), J. Protein Chem., 21, 145-149.
[Giacobini 2003] Giacobini, E. Cholinesterases: New roles in brain function and in Alzheimer's disease (2003), Neurochem. Res., 28, 515-522.
[Garcia-Ayllon 2001] Garcia-Ayllon, M.S.; Saez-Valero, J.; Munoz-Delgado, E.; Vidal, C.J. Identification of hybrid cholinesterase forms consisting of acetyl- and butyrylcholinesterase subunits in human glioma (2001), Neuroscience, 107, 199-208.
[Yildiz 2004] Yildiz, O.; Bodur, E.; Cokugras, A.N.; Ozer, N. Partial purification and characterization of soluble isoform of butyrylcholinesterase from rat intestine (2004), Protein J., 23, 143-151.
[Ashani 2004] Ashani, Y.; Segev, O.; Balan, A. The effect of fluoride on the scavenging of organophosphates by human butyrylcholinesterase in buffer solutions and human plasma (2004), Toxicol. Appl. Pharmacol., 194, 90-99.
[Dave 2000] Dave, K.R.; Syal, A.R.; Katyare, S.S. Tissue cholinesterases. A comparative study of their kinetic properties (2000), Z. Naturforsch. C, 55, 100-108.
[Kucukkilinc 2005] Kucukkilinc, T.; Ozer, I. Inhibition of human plasma cholinesterase by malachite green and related triarylmethane dyes: mechanistic implications (2005), Arch. Biochem. Biophys., 440, 118-122.
[Petroianu 2006] Petroianu, G.A.; Nurulain, S.M.; Arafat, K.; Rajan, S.; Hasan, M.Y. Effect of pyridostigmine, pralidoxime and their combination on survival and cholinesterase activity in rats exposed to the organophosphate paraoxon (2006), Arch. Toxicol., 80, 777-84.
[Kamal 2006] Kamal, M.A.; Al-Jafari, A.A.; Yu, Q.S.; Greig, N.H. Kinetic analysis of the inhibition of human butyrylcholinesterase with cymserine (2006), Biochim. Biophys. Acta, 1760, 200-206.
[Darvesh 2004] Darvesh, S.; McDonald, R.S.; Penwell, A.; Conrad, S.; Darvesh, K.V.; Mataija, D.; Gomez, G.; Caines, A.; Walsh, R.; Martin, E. Structure-activity relationships for inhibition of human cholinesterases by alkyl amide phenothiazine derivatives (2004), Bioorg. Med. Chem., 13, 211-222.
[Zhan 2005] Zhan, C.G.; Gao, D. Catalytic mechanism and energy barriers for butyrylcholinesterase-catalyzed hydrolysis of cocaine (2005), Biophys. J., 89, 3863-3872.
[Martinez-Moreno 2006] Martinez-Moreno, P.; Nieto-Ceron, S.; Torres-Lanzas, J.; Ruiz-Espejo, F.; Tovar-Zapata, I.; Martinez-Hernandez, P.; Rodriguez-Lopez, J.N.; Vidal, C.J.; Cabezas-Herrera, J. Cholinesterase activity of human lung tumours varies according to their histological classification (2006), Carcinogenesis, 27, 429-436.
[Schopfer 2005] Schopfer, L.M.; Voelker, T.; Bartels, C.F.; Thompson, C.M.; Lockridge, O. Reaction kinetics of biotinylated organophosphorus toxicant, FP-biotin, with human acetylcholinesterase and human butyrylcholinesterase (2005), Chem. Res. Toxicol., 18, 747-754.
[Rozengart 2004] Rozengart, E.V.; Basova, N.E. Elementorganic bisonium reversible inhibitors of different cholinesterases (2004), Dokl. Biochem. Biophys., 395, 99-103.
[Masson 2004b] Masson, P.; Bec, N.; Froment, M.T.; Nachon, F.; Balny, C.; Lockridge, O.; Schopfer, L.M. Rate-determining step of butyrylcholinesterase-catalyzed hydrolysis of benzoylcholine and benzoylthiocholine. Volumetric study of wild-type and D70G mutant behavior (2004), Eur. J. Biochem., 271, 1980-1990.
[Hrabovska 2006] Hrabovska, A.; Debouzy, J.C.; Froment, M.T.; Devinsky, F.; Paulikova, I.; Masson, P. Rat butyrylcholinesterase-catalysed hydrolysis of N-alkyl homologues of benzoylcholine (2006), FEBS J., 273, 1185-1197.
[Tormos 2005] Tormos, J.R.; Wiley, K.L.; Seravalli, J.; Nachon, F.; Masson, P.; Nicolet, Y.; Quinn, D.M. The reactant state for substrate-activated turnover of acetylthiocholine by butyrylcholinesterase is a tetrahedral intermediate (2005), J. Am. Chem. Soc., 127, 14538-14539.
[Chiou 2005] Chiou, S.Y.; Lai, G.W.; Tsai, Y.H.; Lee, Y.R.; Lin, L.Y.; Lin, G.L. Kinetics and mechanisms of acetylcholinesterase and butyrylcholinesterase inhibition by cardiovascular drugs and benzodiazepines (2005), J. Chin. Chem. Soc., 52, 843-848.
[Kovalev 2004] Kovalev, N.N.; Rozengart, E.V.; Chepkasova, A.I. Comparative study of substrate-inhibitor specificity of brain cholinesterase activity of pacific salmon fish of the Salmonidae family (2004), J. Evol. Biochem. Physiol., 40, 258-263.
[Luo 2005] Luo, W.; Yu, Q.s.; Zhan, M.; Parrish, D.; Deschamps, J.R.; Kulkarni, S.S.; Holloway, H.W.; Alley, G.M.; Lahiri, D.K.; Brossi, A.; Greig, N.H. Novel anticholinesterases based on the molecular skeletons of furobenzofuran and methanobenzodioxepine (2005), J. Med. Chem., 48, 986-994.
[Rodriguez-Fuentes 2004] Rodriguez-Fuentes, G.; Gold-Bouchot, G. Characterization of cholinesterase activity from different tissues of Nile tilapia (Oreochromis niloticus) (2004), Mar. Environ. Res., 58, 505-509.
[Mehrani 2004] Mehrani, H. Simplified procedures for purification and stabilization of human plasma butyrylcholinesterase (2004), Proc. Biochem., 39, 877-882.
[Suarez 2005] Suarez, D.; Field, M.J. Molecular dynamics simulations of human butyrylcholinesterase (2005), Proteins, 59, 104-117.
[Gao 2006] Gao, D.; Zhan, C.G. Modeling evolution of hydrogen bonding and stabilization of transition states in the process of cocaine hydrolysis catalyzed by human butyrylcholinesterase (2006), Proteins, 62, 99-110.
[Darvesh 2006] Darvesh, S.; McDonald, R.S.; Darvesh, K.V.; Mataija, D.; Mothana, S.; Cook, H.; Carneiro, K.M.; Richard, N.; Walsh, R.; Martin, E. On the active site for hydrolysis of aryl amides and choline esters by human cholinesterases (2006), Bioorg. Med. Chem., 14, 4586-4599.
[Schallreuter 2007] Schallreuter, K.U.; Gibbons, N.C.; Elwary, S.M.; Parkin, S.M.; Wood, J.M. Calcium-activated butyrylcholinesterase in human skin protects acetylcholinesterase against suicide inhibition by neurotoxic organophosphates (2007), Biochem. Biophys. Res. Commun., 355, 1069-1074.
[Walsh 2007] Walsh, R.; Martin, E.; Darvesh, S. A versatile equation to describe reversible enzyme inhibition and activation kinetics: modeling beta-galactosidase and butyrylcholinesterase (2007), Biochim. Biophys. Acta, 1770, 733-746.
[Masson 2007] Masson, P.; Froment, M.; Gillon, E.; Nachon, F.; Darvesh, S.; Schopfer, L.M. Kinetic analysis of butyrylcholinesterase-catalyzed hydrolysis of acetanilides (2007), Biochim. Biophys. Acta, 1774, 1139-1147.
[Montenegro 2008] Montenegro, M.F.; Moral-Naranjo, M.T.; de la Cadena, M.P.; Campoy, F.J.; Munoz-Delgado, E.; Vidal, C.J. Human butyrylcholinesterase components differ in aryl acylamidase activity (2008), Biol. Chem., 389, 425-432.
[Piazzi 2007] Piazzi, L.; Belluti, F.; Bisi, A.; Gobbi, S.; Rizzo, S.; Bartolini, M.; Andrisano, V.; Recanatini, M.; Rampa, A. Cholinesterase inhibitors: SAR and enzyme inhibitory activity of 3-[omega-(benzylmethylamino)alkoxy]xanthen-9-ones (2007), Bioorg. Med. Chem., 15, 575-585.
[Boopathy 2007] Boopathy, R.; Rajesh, R.V.; Darvesh, S.; Layer, P.G. Human serum cholinesterase from liver pathological samples exhibit highly elevated aryl acylamidase activity (2007), Clin. Chim. Acta, 380, 151-156.
[Rault 2007] Rault, M.; Mazzia, C.; Capowiez, Y. Tissue distribution and characterization of cholinesterase activity in six earthworm species (2007), Comp. Biochem. Physiol. B, 147B, 340-346.
[Caselli 2006a] Caselli, F.; Gastaldi, L.; Gambi, N.; Fabbri, E. In vitro characterization of cholinesterases in the earthworm Eisenia andrei (2006), Comp. Biochem. Physiol. C, 143, 416-421.
[Caselli 2006b] Caselli, F.; Gastaldi, L.; Gambi, N.; Fabbri, E. In vitro characterization of cholinesterases in the earthworm Eisenia andrei (2006), Comp. Biochem. Physiol. C, 143C, 416-421.
[Bajgar 2007] Bajgar, J.; Bartosova, L.; Kuca, K.; Jun, D.; Fusek, J. Changes of cholinesterase activities in the rat blood and brain after sarin intoxication pretreated with butyrylcholinesterase (2007), Drug Chem. Toxicol., 30, 351-359.
[Chiou 2007] Chiou, S.Y.; Wu, Y.G.; Lin, Y.F.; Lin, L.Y.; Lin, G. Substrate activation of butyrylcholinesterase and substrate inhibition of acetylcholinesterase by 3,3-dimethylbutyl-N-n-butylcarbamate and 2-trimethylsilyl-ethyl-N-n-butylcarbamate (2007), J. Biochem. Mol. Toxicol., 21, 24-31.
[Rozengart 2007] Rozengart, E.V.; Basova, N.E.; Suvorov, A.A. How thionphosphonates inhibit activity of different cholinesterases (2007), J. Evol. Biochem. Physiol., 43, 164-173.
[Ko 2007] Ko, S.O.; Kim, T.H.; Lee, H.K.; Lee, J.C.; Cho, E.S. Temporospatial localization of acetylcholinesterase activity in the dental epithelium during mouse tooth development (2007), Life Sci., 81, 1235-1240.
[Groner 2007] Groner, E.; Ashani, Y.; Schorer-Apelbaum, D.; Sterling, J.; Herzig, Y.; Weinstock, M. The kinetics of inhibition of human acetylcholinesterase and butyrylcholinesterase by two series of novel carbamates (2007), Mol. Pharmacol., 71, 1610-1617.
[Kamal 2007] Kamal, M.A.; Klein, P.; Luo, W.; Li, Y.; Holloway, H.W.; Tweedie, D.; Greig, N.H. Kinetics of human serum butyrylcholinesterase inhibition by a novel experimental alzheimer therapeutic, dihydrobenzodioxepine cymserine (2007), Neurochem. Res., 33, 745-753.
[Stefano 2008] Stefano, B.; Ilaria, C.; Silvano, F. Cholinesterase activities in the scallop Pecten jacobaeus: characterization and effects of exposure to aquatic contaminants (2008), Sci. Total Environ., 392, 99-109.
[Kristoff 2006] Kristoff, G.; Guerrero, N.V.; de DAngelo, A.M.; Cochon, A.C. Inhibition of cholinesterase activity by azinphos-methyl in two freshwater invertebrates: Biomphalaria glabrata and Lumbriculus variegatus (2006), Toxicology, 222, 185-194.
[Bartling 2007] Bartling, A.; Worek, F.; Szinicz, L.; Thiermann, H. Enzyme-kinetic investigation of different sarin analogues reacting with human acetylcholinesterase and butyrylcholinesterase (2007), Toxicology, 233, 166-172.
[Zdrazilova 2006] Zdrazilova, P.; Stepankova, S.; Komersova, A.; Vranova, M.; Komers, K.; Cegan, A. Kinetics of 13 new cholinesterase inhibitors (2006), Z. Naturforsch. C, 61, 611-617.
[Chiou 2008] Chiou, S.Y.; Wu, Y.G.; Lin, G. Activation mechanisms of butyrylcholinesterase by 2,4,6-trinitrotoluene, 3,3-dimethylbutyl-N-n-butylcarbamate, and 2-trimethylsilyl-ethyl-N-n-butylcarbamate (2008), Appl. Biochem. Biotechnol., 150, 337-344.
[Bosak 2008] Bosak, A.; Gazic, I.; Vinkovic, V.; Kovarik, Z. Amino acid residues involved in stereoselective inhibition of cholinesterases with bambuterol (2008), Arch. Biochem. Biophys., 471, 72-76.
[Yuecel 2008] Yuecel, Y.Y.; Tacal, O.; Ozer, I. Comparative effects of cationic triarylmethane, phenoxazine and phenothiazine dyes on horse serum butyrylcholinesterase (2008), Arch. Biochem. Biophys., 478, 201-205.
[Bromberg 2008] Bromberg, A.; Marx, S.; Frishman, G. Kinetic study of the thermal inactivation of cholinesterase enzymes immobilized in solid matrices (2008), Biochim. Biophys. Acta, 1784, 961-966.
[Decker 2008] Decker, M.; Kraus, B.; Heilmann, J. Design, synthesis and pharmacological evaluation of hybrid molecules out of quinazolinimines and lipoic acid lead to highly potent and selective butyrylcholinesterase inhibitors with antioxidant properties (2008), Bioorg. Med. Chem., 16, 4252-4261.
[Pan 2008] Pan, L.; Tan, J.H.; Hou, J.Q.; Huang, S.L.; Gu, L.Q.; Huang, Z.S. Design, synthesis and evaluation of isaindigotone derivatives as acetylcholinesterase and butyrylcholinesterase inhibitors (2008), Bioorg. Med. Chem. Lett., 18, 3790-3793.
[Sperling 2008] Sperling, L.E.; Steinert, G.; Boutter, J.; Landgraf, D.; Hescheler, J.; Pollet, D.; Layer, P.G. Characterisation of cholinesterase expression during murine embryonic stem cell differentiation (2008), Chem. Biol. Interact., 175, 156-160.
[Masson 2008] Masson, P.; Nachon, F.; Broomfield, C.A.; Lenz, D.E.; Verdier, L.; Schopfer, L.M.; Lockridge, O. A collaborative endeavor to design cholinesterase-based catalytic scavengers against toxic organophosphorus esters (2008), Chem. Biol. Interact., 175, 273-280.
[Massoulie 2008] Massoulie, J.; Perrier, N.; Noureddine, H.; Liang, D.; Bon, S. Old and new questions about cholinesterases (2008), Chem. Biol. Interact., 175, 30-44.
[Calic 2008] Calic, M.; Bosak, A.; Kuca, K.; Kovarik, Z. Interactions of butane, but-2-ene or xylene-like linked bispyridinium para-aldoximes with native and tabun-inhibited human cholinesterases (2008), Chem. Biol. Interact., 175, 305-308.
[Geyer 2008] Geyer, B.C.; Woods, R.R.; Mor, T.S. Increased organophosphate scavenging in a butyrylcholinesterase mutant (2008), Chem. Biol. Interact., 175, 376-379.
[Jun 2008] Jun, D.; Musilova, L.; Kuca, K.; Kassa, J.; Bajgar, J. Potency of several oximes to reactivate human acetylcholinesterase and butyrylcholinesterase inhibited by paraoxon in vitro (2008), Chem. Biol. Interact., 175, 421-424.
[Li 2008] Li, H.; Tong, L.; Schopfer, L.M.; Masson, P.; Lockridge, O. Fast affinity purification coupled with mass spectrometry for identifying organophosphate labeled plasma butyrylcholinesterase (2008), Chem. Biol. Interact., 175, 68-72.
[Gao 2008] Gao, Y.; LaFleur, D.; Shah, R.; Zhao, Q.; Singh, M.; Brimijoin, S. An albumin-butyrylcholinesterase for cocaine toxicity and addiction: catalytic and pharmacokinetic properties (2008), Chem. Biol. Interact., 175, 83-87.
[Rizzo 2009] Rizzo, S.; Cavalli, A.; Ceccarini, L.; Bartolini, M.; Belluti, F.; Bisi, A.; Andrisano, V.; Recanatini, M.; Rampa, A. Structure-activity relationships and binding mode in the human acetylcholinesterase active site of pseudo-irreversible inhibitors related to xanthostigmine (2009), ChemMedChem, 4, 670-679.
[Loizzo 2008] Loizzo, M.R.; Tundis, R.; Menichini, F.; Menichini, F. Natural products and their derivatives as cholinesterase inhibitors in the treatment of neurodegenerative disorders: an update (2008), Curr. Med. Chem., 15, 1209-1228.
[Belluti 2008] Belluti, F.; Piazzi, L.; Bisi, A.; Gobbi, S.; Bartolini, M.; Cavalli, A.; Valenti, P.; Rampa, A. Design, synthesis, and evaluation of benzophenone derivatives as novel acetylcholinesterase inhibitors (2008), Eur. J. Med. Chem., 44, 1341-1348.
[Jia 2008] Jia, P.; Sheng, R.; Zhang, J.; Fang, L.; He, Q.; Yang, B.; Hu, Y. Design, synthesis and evaluation of galanthamine derivatives as acetylcholinesterase inhibitors (2008), Eur. J. Med. Chem., 44, 772-784.
[Liang 2009] Liang, D.; Blouet, J.P.; Borrega, F.; Bon, S.; Massoulie, J. Respective roles of the catalytic domains and C-terminal tail peptides in the oligomerization and secretory trafficking of human acetylcholinesterase and butyrylcholinesterase (2009), FEBS J., 276, 94-108.
[Ahmad 2008] Ahmad, I.; Fatima, I. Butyrylcholinesterase, lipoxygenase inhibiting and antifungal alkaloids from Isatis tinctoria (2008), J. Enzyme Inhib. Med. Chem., 23, 313-316.
[Ahmed 2008] Ahmed, M.; Batista, J.; Rocha, T.; Mazzanti, C.M.; Hassan, W.; Morsch, V.M.; Loro, V.L.; Thome, G.; Schetinger, M.R. Comparative study of the inhibitory effect of antidepressants on cholinesterase activity in Bungarus sindanus (krait) venom, human serum and rat striatum (2008), J. Enzyme Inhib. Med. Chem., 23, 912-917.
[Al-Aboudi 2008] Al-Aboudi, A.; Odeh, H.; Khalid, A.; Naz, Q.; Choudhary, M.I. Butyrylcholinesterase inhibitory activity of testosterone and some of its metabolites (2008), J. Enzyme Inhib. Med. Chem., 24, 553-558.
[Rozengart 2008] Rozengart, E.V.; Basova, N.E. Thiosubstrates of cholinesterases of different origin (2008), J. Evol. Biochem. Physiol., 44, 12-23.
[Darvesh 2008] Darvesh, S.; Darvesh, K.V.; McDonald, R.S.; Mataija, D.; Walsh, R.; Mothana, S.; Lockridge, O.; Martin, E. Carbamates with differential mechanism of inhibition toward acetylcholinesterase and butyrylcholinesterase (2008), J. Med. Chem., 51, 4200-4212.
[Rivera-Becerril 2008] Rivera-Becerril, E.; Joseph-Nathan, P.; Perez-Alvarez, V.M.; Morales-Rios, M.S. Synthesis and biological evaluation of (-)- and (+)-debromoflustramine B and its analogues as selective butyrylcholinesterase inhibitors (2008), J. Med. Chem., 51, 5271-5284.
[Podoly 2008] Podoly, E.; Bruck, T.; Diamant, S.; Melamed-Book, N.; Weiss, A.; Huang, Y.; Livnah, O.; Langermann, S.; Wilgus, H.; Soreq, H. Human recombinant butyrylcholinesterase purified from the milk of transgenic goats interacts with beta-amyloid fibrils and suppresses their formation in vitro (2008), Neurodegener. Dis., 5, 232-236.
[Saxena 2008] Saxena, A.; Luo, C.; Doctor, B.P. Developing procedures for the large-scale purification of human serum butyrylcholinesterase (2008), Protein Expr. Purif., 61, 191-196.
[Orhan 2008a] Orhan, I.; Kartal, M.; Tosun, F.; Sener, B. Screening of various phenolic acids and flavonoid derivatives for their anticholinesterase potential (2008), Z. Naturforsch. C, 62, 829-832.
[Gholivand 2008] Gholivand, K.; Alizadehgan, A.M.; Mojahed, F.; Dehghan, G.; Mohammadirad, A.; Abdollahi, M. Some new carbacylamidophosphates as inhibitors of acetylcholinesterase and butyrylcholinesterase (2008), Z. Naturforsch. C, 63, 241-250.
[Orhan 2008b] Orhan, I.; Tosun, F.; Sener, B. Coumarin, anthroquinone and stilbene derivatives with anticholinesterase activity (2008), Z. Naturforsch. C, 63, 366-370.
[Orhan 2008c] Orhan, I.; Kartal, M.; Kan, Y.; Sener, B. Activity of essential oils and individual components against acetyl- and butyrylcholinesterase (2008), Z. Naturforsch. C, 63, 547-553.
[Debord 2009] Debord, J.; Harel, M.; Verneuil, B.; Bollinger, J.; Dantoine, T. Microcalorimetric study of the inhibition of butyrylcholinesterase by paraoxon (2009), Anal. Biochem., 389, 97-101.
[Kristoff 2010] Kristoff, G.; Guerrero, N.; Cochon, A. Inhibition of cholinesterases and carboxylesterases of two invertebrate species, Biomphalaria glabrata and Lumbriculus variegatus, by the carbamate pesticide carbaryl (2010), Aquat. Toxicol., 96, 115-123.
[Jung 2009] Jung, H.A.; Lee, E.J.; Kim, J.S.; Kang, S.S.; Lee, J.H.; Min, B.S.; Choi, J.S. Cholinesterase and BACE1 inhibitory diterpenoids from Aralia cordata (2009), Arch. Pharm. Res., 32, 1399-1408.